scxa (ZFIN:ZDB-GENE-060503-414)
GO-CAM causal activity model. Organism: Danio rerio.

Annotated activities:
- scxa acts causally upstream of or within tendon formation [genetic interaction: PMID 31100023]